# HOT1 regulon

Organism: Candida albicans SC5314
Source: YEASTRACT+
Targets: 6 genes: 0 with DNA binding evidence, 6 with expression evidence, 0 with both
Sign: positive means that the factor raises the gene's expression

RT-PCR - wt vs TF mutant (indirect evidence; PMID 28369931). Strain SC5314. Condition: GS medium growth, 37.C, 2h exposure to 20 mg/L farnesoic acid. Genes negatively regulated (5):
CEK1, CPH1, CST20, EFG1, STE11

RT-PCR - wt vs TF mutant (indirect evidence; PMID 28369931). Strain SC5314. Condition: GS medium growth, 37.C, 40-240 min exposure to 20 mg/L farnesoic acid. Genes positively regulated (1):
PHO81

Systematic name: C1_01390C_A
Product: uncharacterized protein
